L-leucine biosynthesis in Blochmanniella pennsylvanica (strain BPEN)

Class: Amino-acid biosynthesis

Sub-pathway: L-leucine from 3-methyl-2-oxobutanoate
Step 1 of 4: 2-isopropylmalate synthase, gene leuA (BPEN_137), UniProt Q493R0, EC 2.3.3.13
  3-methyl-2-oxobutanoate + acetyl-CoA + H2O = (2S)-2-isopropylmalate + CoA + H(+) [RHEA:21524]
  Cofactors: Mn(2+)
  Location: Cytoplasm
  Function: Catalyzes the condensation of the acetyl group of acetyl-CoA with 3-methyl-2-oxobutanoate (2-ketoisovalerate) to form 3-carboxy-3-hydroxy-4-methylpentanoate (2-isopropylmalate).
  Evidence for the pathway: by sequence model
Step 2 of 4: 3-isopropylmalate dehydratase large subunit, gene leuC (BPEN_135), UniProt Q493R2, EC 4.2.1.33
  (2R,3S)-3-isopropylmalate = (2S)-2-isopropylmalate [RHEA:32287]
  Cofactors: [4Fe-4S] cluster
  Evidence for the pathway: by sequence model
Step 2 of 4: 3-isopropylmalate dehydratase small subunit, gene leuD (BPEN_134), UniProt Q493R3, EC 4.2.1.33
  (2R,3S)-3-isopropylmalate = (2S)-2-isopropylmalate [RHEA:32287]
  Function: Catalyzes the isomerization between 2-isopropylmalate and 3-isopropylmalate, via the formation of 2-isopropylmaleate.
  Evidence for the pathway: by sequence model
Step 3 of 4: 3-isopropylmalate dehydrogenase, gene leuB (BPEN_136), UniProt Q493R1, EC 1.1.1.85
  (2R,3S)-3-isopropylmalate + NAD(+) = 4-methyl-2-oxopentanoate + CO2 + NADH [RHEA:32271]
  Cofactors: Mg(2+), Mn(2+)
  Location: Cytoplasm
  Function: Catalyzes the oxidation of 3-carboxy-2-hydroxy-4-methylpentanoate (3-isopropylmalate) to 3-carboxy-4-methyl-2-oxopentanoate. The product decarboxylates to 4-methyl-2 oxopentanoate.
  Evidence for the pathway: by sequence model
